v1r
Organism: Homo sapiens
Source: Surfaceome, functional category of intercellular communication
Parent category: receptor

Members (4):
- VN1R1, VN1R2, VN1R3, VN1R4